FZR1 (Homo sapiens): relations recorded in PhosphoSitePlus

FZR1 has its phosphorylation controlled by CDK2 [PMID 10323868, 10375532, 12730199, 16582612, 18669648, 18818692 and 16 more]; CDK5 [PMID 18669648, 18818692, 19690332, 21712546, 22115753, 23186163 and 8 more].
FZR1 has its state changed by CDK2 [PMID 10323868, 10375532, 10548110, 12730199, 16582612, 18669648 and 18 more].